Glycine biosynthesis in Aquifex aeolicus (strain VF5)

Class: Amino-acid biosynthesis

Sub-pathway: glycine from L-serine
Step 1 of 1: Serine hydroxymethyltransferase, gene glyA (aq_479), UniProt O66776, EC 2.1.2.1
  (6R)-5,10-methylene-5,6,7,8-tetrahydrofolate + glycine + H2O = (6S)-5,6,7,8-tetrahydrofolate + L-serine [RHEA:15481]
  Cofactors: pyridoxal 5'-phosphate
  Location: Cytoplasm
  Function: Catalyzes the reversible interconversion of serine and glycine with tetrahydrofolate (THF) serving as the one-carbon carrier. This reaction serves as the major source of one-carbon groups required for the biosynthesis of purines, thymidylate, methionine, and other important biomolecules. Also exhibits THF-independent aldolase activity toward beta-hydroxyamino acids, producing glycine and aldehydes, via a retro-aldol mechanism.
  Evidence for the pathway: by sequence model
